MNXR151030: (-)-4'-demethyl-deoxypodophyllotoxin 4-hydroxylase

Reaction: 4'-demethylepipodophyllotoxin + an oxidized flavin + H2O = (-)-4'-desmethyl-deoxypodophyllotoxin + a reduced flavin + O2
Not balanced or not checked.
Compounds:
- 4'-demethylepipodophyllotoxin (MNXM151038; chebi:74422), C21H20O8, charge 0, SMILES COC1=CC([C@@H]2C3=C(C=C4OCOC4=C3)[C@@H](O)[C@H]3COC(=O)[C@H]23)=CC(OC)=C1O
- an oxidized flavin (MNXM729100; chebi:60531), C12H8N4O2*, charge -1, SMILES [*]N1C2=CC(C)=C(C)C=C2N=C2C(=O)[N-]C(=O)N=C21
- H2O (WATER; mnx:WATER), H2O, charge 0, SMILES [H]O[H]
- (-)-4'-desmethyl-deoxypodophyllotoxin (MNXM37012; chebi:1729), C21H20O7, charge 0, SMILES COC1=CC([C@@H]2C3=CC4=C(C=C3C[C@H]3COC(=O)[C@@H]32)OCO4)=CC(OC)=C1O
- a reduced flavin (MNXM728238; chebi:62787), C12H11N4O2*, charge 0, SMILES [*]N1C2=CC(C)=C(C)C=C2NC2=C1NC(=O)NC2=O
- O2 (MNXM735438; chebi:15379), O2, charge 0, SMILES O=O
EC numbers: 1.14.14.132 ((-)-4'-demethyl-deoxypodophyllotoxin 4-hydroxylase)

The same reaction in each source database:
- MetaCyc RXN-17350: (-)-4'-demethyl-deoxypodophyllotoxin + dioxygen + a reduced [NADPH-hemoprotein reductase] => (-)-4'-demethyl-epipodophyllotoxin + H2O + an oxidized [NADPH-hemoprotein reductase]
